L-lysine biosynthesis via DAP pathway in Legionella pneumophila subsp. pneumophila (strain Philadelphia 1 / ATCC 33152 / DSM 7513)

Class: Amino-acid biosynthesis

Sub-pathway: (S)-tetrahydrodipicolinate from L-aspartate
Step 3 of 4: 4-hydroxy-tetrahydrodipicolinate synthase, gene dapA (lpg2314), UniProt Q5ZT51, EC 4.3.3.7
  L-aspartate 4-semialdehyde + pyruvate = (2S,4S)-4-hydroxy-2,3,4,5-tetrahydrodipicolinate + H2O + H(+) [RHEA:34171]
  Location: Cytoplasm
  Function: Catalyzes the condensation of (S)-aspartate-beta-semialdehyde [(S)-ASA] and pyruvate to 4-hydroxy-tetrahydrodipicolinate (HTPA).
  Evidence for the pathway: by sequence model
Step 4 of 4: 4-hydroxy-tetrahydrodipicolinate reductase, gene dapB (lpg0131), UniProt Q5ZZ80, EC 1.17.1.8
  (S)-2,3,4,5-tetrahydrodipicolinate + NAD(+) + H2O = (2S,4S)-4-hydroxy-2,3,4,5-tetrahydrodipicolinate + NADH + H(+) [RHEA:35323]
  (S)-2,3,4,5-tetrahydrodipicolinate + NADP(+) + H2O = (2S,4S)-4-hydroxy-2,3,4,5-tetrahydrodipicolinate + NADPH + H(+) [RHEA:35331]
  Location: Cytoplasm
  Evidence for the pathway: by sequence model

Sub-pathway: LL-2,6-diaminopimelate from (S)-tetrahydrodipicolinate (succinylase route)
Step 1 of 3: 2,3,4,5-tetrahydropyridine-2,6-dicarboxylate N-succinyltransferase, gene dapD (lpg0888), UniProt Q5ZX45, EC 2.3.1.117
  (S)-2,3,4,5-tetrahydrodipicolinate + succinyl-CoA + H2O = (S)-2-succinylamino-6-oxoheptanedioate + CoA [RHEA:17325]
  Location: Cytoplasm
  Evidence for the pathway: by sequence model
Step 3 of 3: Succinyl-diaminopimelate desuccinylase, gene dapE (lpg0887), UniProt Q5ZX46, EC 3.5.1.18
  N-succinyl-(2S,6S)-2,6-diaminopimelate + H2O = (2S,6S)-2,6-diaminopimelate + succinate [RHEA:22608]
  Cofactors: Zn(2+), Co(2+)
  Function: Catalyzes the hydrolysis of N-succinyl-L,L-diaminopimelic acid (SDAP), forming succinate and LL-2,6-diaminopimelate (DAP), an intermediate involved in the bacterial biosynthesis of lysine and meso-diaminopimelic acid, an essential component of bacterial cell walls.
  Evidence for the pathway: by sequence model

Sub-pathway: DL-2,6-diaminopimelate from LL-2,6-diaminopimelate
Step 1 of 1: Diaminopimelate epimerase, gene dapF (lpg0366), UniProt Q5ZYK6, EC 5.1.1.7
  (2S,6S)-2,6-diaminopimelate = meso-2,6-diaminopimelate [RHEA:15393]
  Location: Cytoplasm
  Evidence for the pathway: by sequence model
